Relations of Homo sapiens RAD54L2 in Comparative Toxicogenomics Database, through Pathway Commons
This database curates links between chemicals and genes. Its gene-to-gene pairs are inferred by rule, often only because both genes are linked to the same chemical, so the cited papers may not show a direct effect.

RAD54L2 has its expression controlled by INS [PMID 28628672].
RAD54L2 has its state changed by OGA.
RAD54L2 is affected by 17beta-estradiol [PMID 23019147, 31614463]; 3-isobutyl-1-methyl-7H-xanthine [PMID 28628672]; 4,4'-sulfonyldiphenol [PMID 28628672]; CGP 52608 [PMID 28238834]; FR900359 [PMID 37730182]; Lactic Acid [PMID 30851411]; aflatoxin B1 [PMID 22100608]; all-trans-retinoic acid [PMID 33167477]; atrazine [PMID 22378314]; benzo[a]pyrene [PMID 27901495]; bisphenol A [PMID 25047013, 25181051]; cobalt dichloride [PMID 19320972]; cyclosporin A [PMID 25562108]; dexamethasone [PMID 28628672]; dicrotophos [PMID 28302478]; enzyme inhibitor [PMID 23301498]; indometacin [PMID 28628672]; leflunomide [PMID 28988120]; phenobarbital [PMID 19159669]; sodium arsenite [PMID 32844245]; sunitinib [PMID 31533062]; urethane [PMID 28818685].
RAD54L2 is in a complex with RORA.